Glycerol metabolic pathway in K
Efficient production of 1,3-propanediol from crude glycerol by repeated fed-batch fermentation strategy of a lactate and 2,3-butanediol deficient mutant of Klebsiella pneumoniae. Baek-Rock Oh, et al. Microb Cell Fact. 2018;17:92. PMC6003044, F1

Glycerol metabolic pathway in K. pneumoniae. DHA dehydroxyacetone, DHAP dehydroxyacetone phosphate, G-3-P glycerol-3 phosphate, PEP phosphoenol pyruvate, 3-HPA 3-hydroxypropion aldehyde, DhaD glycerol dehydrogenase, DhaK DHA kinase, DhaB glycerol dehydratase, DhaT 1,3-propanediol oxidoreductase, LdhA lactate dehydrogenase, Als acetolactate synthase, Adc acetolactate decarboxylase, Ard acetoin reductase
